OptFlux repository model iMF721: Phenylalanine, tyrosine and tryptophan biosynthesis
Organism: an organism that the file does not name
18 reactions and 16 genes.
The model file names no subsystems; reactions are grouped by the subsystem or pathway that their identifiers have in BiGG, VMH, KEGG or MetaCyc, so a group may be only a fragment of its pathway.

reaction | equation | compartment | EC | gene rule | PMID
rxn01332: Phosphoenolpyruvate:D-erythrose-4-phosphate | H2O + Phosphoenolpyruvate + D-Erythrose4-phosphate => Phosphate + H+ + DAHP | cytosol | 4.1.2.15 | PSHAb0559 | -
rxn02212: 2-Dehydro-3-deoxy-D-arabino-heptonate 7-phosphate phosphate-lyase | DAHP => Phosphate + H+ + 5-Dehydroquinate | cytosol | 4.2.3.4 | PSHAa2714 | -
rxn02213: 3-Dehydroquinate hydro-lyase | 5-Dehydroquinate <=> H2O + 3-Dehydroshikimate | cytosol | 4.2.1.10 | PSHAa0264 | -
rxn01740: Shikimate:NADP+ 5-oxidoreductase | NADP + Shikimate <=> NADPH + H+ + 3-Dehydroshikimate | cytosol | 1.1.1.282 | PSHAa0031 | -
rxn01739: ATP:shikimate 3-phosphotransferase | ATP + Shikimate => ADP + 3-phosphoshikimate | cytosol | 2.7.1.71 | PSHAa2715 | -
rxn02476: Phosphoenolpyruvate:3-phosphoshikimate | Phosphoenolpyruvate + 3-phosphoshikimate <=> Phosphate + H+ + 5-O--1-Carboxyvinyl-3-phosphoshikimate | cytosol | 2.5.1.19 | PSHAa1423 | -
rxn01255: 5-O-(1-Carboxyvinyl)-3-phosphoshikimate phosphate-lyase | 5-O--1-Carboxyvinyl-3-phosphoshikimate => Phosphate + H+ + Chorismate | cytosol | 4.2.3.5 | PSHAa0983 | -
rxn00727: Chorismate pyruvate-lyase (amino-accepting) | L-Glutamine + Chorismate => Pyruvate + L-Glutamate + H+ + Anthranilate | cytosol | 4.1.3.27 | PSHAa1293 and PSHAa1292 | -
rxn00791: N-(5-Phospho-D-ribosyl)anthranilate:pyrophosphate | PPi + N-5-phosphoribosyl-anthranilate <=> Anthranilate + PRPP | cytosol | 2.4.2.18 | PSHAa1291 | -
rxn00726: Chorismate pyruvate-lyase (amino-accepting) | NH3 + Chorismate => H2O + Pyruvate + H+ + Anthranilate | cytosol | 4.1.3.27 | PSHAa1293 and PSHAa1292 | -
rxn01256: Chorismate pyruvatemutase | Chorismate <=> Prephenate | cytosol | 5.4.99.5 | AUTOCOMPLETION | -
rxn01269: Prephenate:NADP+ oxidoreductase(decarboxylating) | NADP + Prephenate => NADPH + CO2 + p-hydroxyphenylpyruvate | cytosol | 1.3.1.13 | PSHAa0949 | -
rxn01000: Prephenate hydro-lyase (decarboxylating) | H+ + Prephenate => H2O + CO2 + Phenylpyruvate | cytosol | 4.2.1.91 | PSHAa0950 | -
rxn01268: Prephenate:NAD+ oxidoreductase(decarboxylating) | NAD + Prephenate => NADH + CO2 + p-hydroxyphenylpyruvate | cytosol | 1.3.1.43 | PSHAa0949 | -
rxn02508: N-(5-Phospho-beta-D-ribosyl)anthranilate ketol-isomerase | N-5-phosphoribosyl-anthranilate <=> 1-(2-carboxyphenylamino)-1-deoxyribulose 5-phosphate | cytosol | 5.3.1.24 | PSHAa1290 | -
rxn02507: 1-(2-Carboxyphenylamino)-1-deoxy-D-ribulose-5-phosphate | H+ + 1-(2-carboxyphenylamino)-1-deoxyribulose 5-phosphate => H2O + CO2 + Indoleglycerol phosphate | cytosol | 4.1.1.48 | PSHAa1290 | -
rxn01682: (1S,2R)-1-C-(indol-3-yl)glycerol 3-phosphate | Indoleglycerol phosphate <=> Glyceraldehyde3-phosphate + indol | cytosol | 4.2.1.20 | PSHAa1289 and PSHAa1288 | -
rxn00474: L-Serine hydro-lyase (adding indoleglycerol-phosphate) | L-Serine + indol <=> H2O + L-Tryptophan | cytosol | 4.2.1.122, 4.2.1.20 | PSHAa1289 and PSHAa1288 | -

Genes: PSHAa1423, PSHAa2714, PSHAa1293, PSHAa1292, PSHAb0559, PSHAa0949, PSHAa1289, PSHAa1288, PSHAa2715, PSHAa1290, PSHAa0031, PSHAa0264, PSHAa0950, PSHAa1291, PSHAa0983, AUTOCOMPLETION